acetate formation from acetyl-CoA (succinate)

Organisms with evidence: Entamoeba histolytica, Fasciola hepatica, Leishmania infantum, Leishmania mexicana, Neocallimastix sp. LM-2, Phytomonas, Trichomonas vaginalis, Tritrichomonas suis, Trypanosoma brucei
Source: MetaCyc

Reactions in order:
1. succinyl-CoA + acetate <=> succinate + acetyl-CoA (EC 2.8.3.18; RXN-8807)
   enzyme: acetyl:succinate CoA-transferase, gene not recorded
   enzyme: succinyl-CoA:acetate CoA-transferase [Fasciola hepatica], encoded by ASCT (C6EUD4); located in mitochondrion
   enzyme: succinyl-CoA:CoA transferase [Clostridium kluyveri], encoded by cat1 (CKL_3016)
   enzyme: succinyl-CoA:acetate CoA-transferase [Acetobacter aceti], encoded by aarC (B3EY95)
   enzyme: acetyl:succinate CoA-transferase [Trypanosoma brucei], encoded by ASCT; located in mitochondrial lumen

Genes (3): ASCT, cat1, aarC

Identifier: PWY-5536
Synonyms: acetic acid formation from acetyl-CoA III (succinic acid)
Pathway class: Fermentation to Acetate
Expected taxonomic range: Bacteria; Platyhelminthes; Fungi; Parabasalia; Euglenozoa; Amoebozoa
References: PMID 681067, 21941, 8830684, 8257282, 13076, 15326192, 8557109, 8885873, 3090435, 9501211, 421954

Summary:
General Background

Acetate production from acetyl-CoA can occur via several distinct pathways, which are found in different organisms.

Many eubacteria produce acetate from acetyl CoA via a two-step pathway in which acetyl phosphate occurs as an intermediate (see acetate formation from acetyl-CoA I) [PMID 21941]. The second reaction, catalyzed by acetate kinase, results in the generation of ATP from ADP.

In archea [PMID 8830684], some eubacteria (such as Selenomonas ruminantium [Michel90]), and amitochondriate protists (such as Entamoeba histolytica [PMID 13076] and Giardia intestinalis [PMID 8557109]) acetate is produced from acetyl CoA in a single step via the enzyme acetate-CoA ligase (ADP-forming). In this process, the formation of acetate from acetyl CoA concomitantly produces ATP from ADP (see acetate formation from acetyl-CoA II).

A third pathway ( acetate formation from acetyl-CoA III (succinate)) is found in a diverse group of organisms, which includes the hydrogenosome-containing trichomonads (such as Tritrichomonas suis and Trichomonas vaginalis [PMID 3090435]), some anaerobic fungi (such as Neocallimastix sp. LM-2 [PMID 8257282]), the parasitic helminth Fasciola hepatica [PMID 681067, 421954, 8885873] and the trypanosomatides [PMID 9501211, 15326192]. Theser organisms produce acetate from acetyl CoA by acetyl:succinate CoA-transferase (ASCT), an enzyme that transfers the CoA group from acetyl-CoA to succinate, producing succinyl-CoA. succinyl-CoA is restored to succinate by succinyl-CoA synthetase, a TCA cycle enzyme that generates ATP from ADP.

About This Pathway

Trypanosoma brucei, one of the causative agents of African trypanosomiasis (sleeping sickness), alternates during its life cycle between the bloodstream of its mammalian host and the blood-feeding tsetse fly, Glossina. The parasite exhibits different cellular morphology during its life cycle. In the mammalian bloodstream it exhibits a long, slender morphology, while in the insect host it exhibits a stubby morphology known as procyclic cells. Profound differences exist in the metabolism of the two life cycle phases.

In the procyclic stage the mitochondrion is directly involved in the degradation of substrates, in contrast to the situation in the long slender bloodstream stage. pyruvate enters the mitochondrion and is converted by the pyruvate decarboxylation to acetyl CoA into acetyl-CoA. This acetyl-CoA is not degraded to carbon dioxide via the TCA cycle I (prokaryotic), but is converted into acetate [PMID 15326192].

This reaction is carried out by acetyl:succinate CoA-transferase (ASCT), an enzyme that transfers the CoA group from acetyl-CoA to succinate, producing succinyl-CoA.

Several other organisms have been shown to catalyze this reaction, including the hydrogenosome-containing trichomonads (such as Tritrichomonas suis and Trichomonas vaginalis [PMID 3090435]), some anaerobic fungi (such as Neocallimastix sp. LM-2[PMID 8257282]), and the parasitic helminth Fasciola hepatica [PMID 681067, 421954, 8885873].

A knockout mutant of Trypanosoma brucei depleted for ASCT showed a reduced acetate production, supporting the role of this enzyme in acetate production. However, ASCT mutants still excrete acetate from glucose metabolism, implying that ASCT is not the only acetate-producing pathway in this parasite [PMID 15326192].
